meso-2,6-diaminoheptanedioate carboxy-lyase (L-lysine-forming)
KEGG reaction R00451

Equation:
meso-2,6-Diaminoheptanedioate <=> L-Lysine + CO2

Compounds:
  CO2 (C00011, CO2)
  L-Lysine (C00047, C6H14N2O2)
  meso-2,6-Diaminoheptanedioate (C00680, C7H14N2O4)

Substrate-product pairs:
  L-Lysine / meso-2,6-Diaminoheptanedioate (RC00299)

Pathways:
  Lysine biosynthesis (map00300)
  D-Amino acid metabolism (map00470)
  Metabolic pathways (map01100)
  Biosynthesis of secondary metabolites (map01110)
  Microbial metabolism in diverse environments (map01120)
  Biosynthesis of amino acids (map01230)

Modules:
  Lysine biosynthesis, succinyl-DAP pathway, aspartate => lysine (M00016)
  Lysine biosynthesis, acetyl-DAP pathway, aspartate => lysine (M00525)
  Lysine biosynthesis, DAP dehydrogenase pathway, aspartate => lysine (M00526)
  Lysine biosynthesis, DAP aminotransferase pathway, aspartate => lysine (M00527)

Enzymes:
  diaminopimelate decarboxylase (EC 4.1.1.20)

Orthologs:
  diaminopimelate decarboxylase (lysA, K01586): Arabidopsis AT3G14390, AT5G11880; E. coli lysA
  bifunctional diaminopimelate decarboxylase / aspartate kinase (lysAC, K12526)

Cross-references:
  RHEA: 15104
